References for The Thiazole-based DNA Binding Peptide mimic (TDBP2) Family (TC 1.D.316)

Paul, R., D. Dutta, T.K. Mukhopadhyay, D. Müller, B. Lala, A. Datta, H. Schwalbe, and J. Dash. (2024). A non-B DNA binding peptidomimetic channel alters cellular functions. Nat Commun 15: 5275.